2-oxobutanoate + H(+) = propanal + CO2
Rhea reaction RHEA:55072

Participants:
- 2-oxobutanoate: CHEBI:16763; formula C4H5O3, charge -1; SMILES CCC(=O)C(=O)[O-]
- H(+) [hydron]: CHEBI:15378; formula H, charge 1; SMILES [H+]
- propanal: CHEBI:17153; formula C3H6O, charge 0; SMILES CCC=O
- CO2 [carbon dioxide]: CHEBI:16526; formula CO2, charge 0; SMILES O=C=O
Reaction SMILES (left to right): CCC(=O)C(=O)[O-].[H+]>>[H]C(=O)CC.O=C=O
Status: approved, chemically balanced.
Gene Ontology function: GO:0004737 pyruvate decarboxylase activity
Specific form of: a 2-oxocarboxylate + H(+) = an aldehyde + CO2 (RHEA:11628)

Enzymes curated in Swiss-Prot (3 proteins, 1 organisms):
- Saccharomyces cerevisiae (strain ATCC 204508 / S288c) (Baker's yeast): PDC1, Pyruvate decarboxylase isozyme 1 (P06169; experimental; PMID:22904058); PDC5, Pyruvate decarboxylase isozyme 2 (P16467; experimental; PMID:22904058); PDC6, Pyruvate decarboxylase isozyme 3 (P26263; experimental; PMID:22904058)

Literature: PMID:22904058, PMID:9748245
